Possible Homo sapiens genes, matched automatically to the figure's text: CXCL3, CCL2, IL6, IL22, IL10, IL4, IFNG, CD4
Possible Mus musculus genes, matched automatically to the figure's text: Cxcl3, Ccl2, Il6, Il22, Il10, Il4, Ifng, Cd4

Caption: Innate and adaptive immune responses in SARS-CoV-2 Infection. Schematic shows a lung alveolus and a blood vessel. The left side of the figure describes effects of the innate immune system specifically in men, while the right side depicts their delayed adaptive immune functions. Dotted arrows represent a decrease in function or activity, while triple headed solid arrows signify an increase compared to infection in women. The most implicated cell types and their associated cytokines have been shown. In men, the novel coronavirus infection has reduced activation of APC and early proinflammatory processes. A decrease in this pathway causes delayed, excessive proinflammatory cytokine responses leading to the infamous cytokine storm implicated in both components of immunity.
Paper: What’s Sex Got to Do With COVID-19? Gender-Based Differences in the Host Immune Response to Coronaviruses. Nirupa Gadi, et al. Front Immunol. 2020;11:2147. PMC7485092, F2
Pathway figure: Innate and adaptive immune responses in SARS-CoV-2 Infection
